Pathway figure: Putative mechanism of PLAB-induced cell cycle G2/M arrest in human melanoma cells
Paper: Induction of G2/M arrest by pseudolaric acid B is mediated by activation of the ATM signaling pathway. Ai-guo Meng, et al. Acta Pharmacol Sin. 2009 Apr;30(4):442-450. PMC4002273, Figure 9
Text mining of the figure suggests these Homo sapiens genes: POLD1, TP53, CDC25A, CHEK2, ATM, CDC25C, CDC25B, GDF15

Caption: Putative mechanism of PLAB-induced cell cycle G2/M arrest in human melanoma cells. PLAB might cause DNA damage which activates ATM kinase. This activation possibly increases the expression of p53 and Chk2. An increment of p53 in cells causes transactivate p21waf1 and an increment of Chk2 phosphorylates/inactivates Cdc25C. Caffeine, an ATM kinase inhibitor, blocks the effects of PLAB on Chk2 and p53. PLAB might result in up-regulation of Weel. An increment of Weel, a decrement of Cdc25C, and an elevation of p21waf1 might cause inhibition of Cdc2, which contributes to G2/M arrest. (↑) increased; (↓) decreased; (⊥) abolished.
